Trim71 (MGI:MGI:2685973)
Organism: Mus musculus
Type: Gene Ontology causal activity model

Annotated activities:
- Trim71 acts causally upstream of or within neural tube closure [PMID 19098426]
- Trim71 acts causally upstream of or within obsolete cellular response to organic substance [PMID 18604195]
- Trim71 acts causally upstream of or within regulation of miRNA-mediated gene silencing [PMID 19898466]
- Trim71 acts causally upstream of or within positive regulation of miRNA-mediated gene silencing [PMID 19898466]
- Trim71 acts causally upstream of or within regulation of protein metabolic process [PMID 19898466]
- Trim71 has ubiquitin protein ligase activity; input Ago2 [PMID 22508726]
Other statements:
- Trim71 (located in P-body) [PMID 19898466]